Organism: Escherichia coli K-12 MG1655
EC: 1.-.-.-
General function: Involved in electron carrier activity
Specific function: Probable electron transfer protein for hydrogenase 4

Metabolites
Carbon dioxide; Formic acid; Hydrogen (gas); Hydrogen ion

Gene Ontology
Function: binding; electron carrier activity; iron-sulfur cluster binding; metal cluster binding

References
PMID 2016588, PMID 9278503, PMID 16738553, PMID 9205837

Protein: Hydrogenase-4 component A (hyfA, b2481, UniProt P23481)